The Naphthalene Diimine Chloride Channel (NDCC) Family (TC 1.D.302)

Transporter Classification Database family. Class 1: Channels/Pores; subclass 1.D: Non-Ribosomally Synthesized Channels.

The Naphthalene Diimine Chloride Channel (NDCC) Family Metallacage-based ion channels have well-defined structures and can exist as single components in the phospholipid bilayer (Ling et al. 2024). A naphthalene diimide-based artificial chloride ion channel has been constructed through efficient subcomponent self-assembly, and its selective ion transport activity in large unilamellar vesicles and the planar lipid bilayer membrane has been followed by fluorescence and ion-current measurements. Molecular dynamics simulations and density functional theory calculations show that the metallacage spans the entire phospholipid bilayer as a unimolecular ion transport channel. This channel transports chloride ions across the cell membrane, which disturbs the ion balance of cancer cells and inhibits the growth of cancer cells at low concentrations (Ling et al. 2024).